Transcription factor: HSF2 (heat shock transcription factor 2)
Species: Homo sapiens
Database: TRRUST v2
Content: regulatory links found by sentence-based text mining and checked by hand

Activated targets (2):
- HSPA4 (heat shock protein family A (Hsp70) member 4): PMID 12813038, 8114740, 1508207
- TNFSF11 (TNF superfamily member 11): PMID 15731115

Repressed targets (2):
- MAPK8 (mitogen-activated protein kinase 8): PMID 11557063
- MAP2K4 (mitogen-activated protein kinase kinase 4): PMID 11557063

Targets, direction not stated (3):
- FOS (Fos proto-oncogene, AP-1 transcription factor subunit): PMID 17915561
- HIF1A (hypoxia inducible factor 1 subunit alpha): PMID 21258402
- TXN (thioredoxin): PMID 9374530
